Inhibition, Chitinase
Key event 1806, AOP-Wiki

Level of organisation: Molecular
Downstream events: Decrease, Digestion of old cuticle

Part of:
- Chitinase inhibition leading to mortality (AOP 358, as molecular initiating event)